Relations of Homo sapiens OGDH in Recon X, through Pathway Commons
The pairs below are inferred automatically from reactions and complexes. Any citations are for those, not for the pair itself.

OGDH catalyses a step that follows the step catalysed by ABAT [PMID 1542694, 7721088, 10407778, 15304357]; ABCA1 [PMID 200, 3298976, 4074362, 10574970, 14770309, 14770310 and 1 more]; ACAA2 [PMID 1542694, 4721607, 7649996, 7775433, 7923814, 8076640 and 12 more]; ACAT1 [PMID 676035, 1542694, 8076640, 20167786, 30929736, 33684457 and 1 more]; ACE2 [PMID 3298976, 4074362, 10969042, 11384769, 11815627]; ACO1 [PMID 1542694, 8087205]; ACO2 [PMID 1542694, 8087205]; ACOT2 [PMID 1542694, 8076640, 9153233, 10092594, 10578051, 10817395 and 13 more]; ACOT7 [PMID 1542694, 9153233, 10092594, 10578051, 10817395, 10944470 and 5 more]; ACSL1 [PMID 1542694, 9784915, 10479480, 10675551, 11707336]; ACSL3 [PMID 1542694, 9784915, 10479480, 10675551, 11707336]; ACSL4 [PMID 1542694, 9784915, 10479480, 10675551, 11707336]; ACSL5 [PMID 1542694, 9784915, 10479480, 10675551, 11707336]; ADH1A [PMID 1542694]; ADH1B [PMID 1542694]; ADH1C [PMID 1542694]; ADH4 [PMID 1542694]; ADH5 [PMID 1542694]; ADH6 [PMID 1542694]; ADH7 [PMID 1542694]; ALAS1 [PMID 1542694, 1939222, 2263504, 8076640, 16121195, 30929736 and 1 more]; ALAS2 [PMID 1542694, 1939222, 2263504, 8076640, 16121195, 30929736 and 1 more]; ALDH4A1 [PMID 454616, 1542694, 2088925, 15663181]; BCAT2 [PMID 1542694, 6933702, 9165094]; BCKDHB [PMID 1542694, 2699399, 3298976, 4074362, 9665099].
OGDH catalyses a step that follows the step catalysed by CPT2 [PMID 1542694]; CRAT [PMID 1542694, 3759988, 11257506]; CS [PMID 106132, 1542694, 6824331, 8076640, 9792662, 9809442 and 8 more]; ECHS1 [PMID 1542694, 8188708, 11580916]; ENPP1 [PMID 1121274, 1542694, 1679347, 3194209, 6378901, 8241273]; ENTPD1 [PMID 1542694, 7592562, 11923312, 11994049, 13163064, 15893380]; ENTPD3 [PMID 1542694, 7592562, 11923312, 11994049, 13163064, 15893380]; ENTPD8 [PMID 1542694, 7592562, 11923312, 11994049, 13163064, 15893380]; FASN [PMID 1542694, 4424886, 4441366, 5099217, 8329439, 10585886 and 3 more]; GCAT [PMID 1542694, 2263504, 10712613]; GLUD2 [PMID 1542694, 3368458, 12324473]; GLYAT [PMID 657530, 931988, 1542694, 3705620, 3707752, 7802672 and 6 more]; GOT1 [PMID 3298976, 4074362]; GOT2 [PMID 754189, 1542694, 1973834, 3346220, 4052435, 6930651 and 7 more]; HACD1 [PMID 3298976, 4074362, 8602861, 8661012, 10395894, 10721716 and 1 more]; HACD2 [PMID 3298976, 4074362, 8602861, 8661012, 10395894, 10721716 and 1 more]; HADHB [PMID 1542694, 7649996, 7775433, 7923814, 8076640, 9469587 and 11 more]; HMGCS2 [PMID 1542694, 7893153, 8076640, 11479731, 30929736, 33684457]; IDH1 [PMID 1542694, 9866202, 16489927]; IDH2 [PMID 1542694, 8187868, 9866202, 11278619, 12207025, 12234803 and 9 more]; IDH3A [PMID 1542694, 4336621, 10601238, 11477096, 14555658, 16737955 and 8 more]; IDH3B [PMID 1542694, 4336621, 10601238, 11477096, 14555658, 16737955 and 8 more]; IDH3G [PMID 1542694, 4336621, 10601238, 11477096, 14555658, 16737955 and 8 more]; MAN1C1 [PMID 319948, 894284, 1542694, 3003502, 4436326, 5114531]; MCAT [PMID 1542694, 8076640, 12882974, 30929736, 33684457].
OGDH catalyses a step that follows the step catalysed by MCCC1 [PMID 1542694, 7059658]; MCCC2 [PMID 1542694, 7059658]; NAGS [PMID 1542694, 7126172, 8076640, 8898873, 12459178, 12594532 and 3 more]; OAT [PMID 1542694, 1737786, 6819292, 9514741, 24495017, 25210035 and 2 more]; PAICS [PMID 4084560]; PANK1 [PMID 1121274, 1542694, 1679347, 3194209, 6378901, 8241273]; PANK2 [PMID 1121274, 1542694, 1679347, 3194209, 6378901, 8241273]; PANK3 [PMID 1121274, 1542694, 1679347, 3194209, 6378901, 8241273]; PANK4 [PMID 1121274, 1542694, 1679347, 3194209, 6378901, 8241273]; PCBD1 [PMID 3298976, 4074362, 10727395]; PDHA1 [PMID 3298976, 4074362, 7317032]; PDHA2 [PMID 3298976, 4074362, 7317032]; PDHB [PMID 3298976, 4074362, 7317032]; QDPR [PMID 3298976, 4074362, 10727395]; SCD [PMID 1542694, 8076640, 9620315]; SCD5 [PMID 1542694, 8076640, 9620315]; SCP2 [PMID 1542694, 10706581]; SDS [PMID 34392, 1542694, 6151837, 7696329, 11322891, 12545200 and 1 more]; SLC16A10 [PMID 3298976, 4074362, 11827462, 14624363, 15659399]; SLC25A11 [PMID 1542694, 14598172]; SLC25A16 [PMID 1542694, 8076640, 11158296, 14598172, 17242360, 30929736 and 2 more]; SLC25A21 [PMID 1542694, 11083877]; SLC38A1 [PMID 1348489, 3298976, 4074362, 7534987, 8954799, 10747860 and 9 more]; SLC38A2 [PMID 1348489, 3298976, 4074362, 7534987, 8954799, 10747860 and 9 more]; SLC38A4 [PMID 1348489, 3298976, 4074362, 7534987, 8954799, 10747860 and 9 more].
OGDH catalyses a step that follows the step catalysed by SLC3A2 [PMID 200, 3298976, 4074362, 10574970, 11546643, 14770309 and 2 more]; SLC43A2 [PMID 3298976, 4074362, 11827462, 14624363, 15659399]; SLC6A14 [PMID 1348489, 3298976, 4074362, 7534987, 8954799, 10747860 and 12 more]; SLC7A1 [PMID 1348489, 3298976, 4074362, 7534987, 8954799, 10747860 and 9 more]; SLC7A2 [PMID 1348489, 3298976, 4074362, 7534987, 8954799, 10747860 and 9 more]; SLC7A3 [PMID 1348489, 3298976, 4074362, 7534987, 8954799, 10747860 and 9 more]; SLC7A6 [PMID 3298976, 4074362, 11546643, 14770309, 14770310, 18195088]; SLC7A7 [PMID 3298976, 4074362, 11546643, 18195088]; SLC7A8 [PMID 200, 3298976, 4074362, 10574970, 14770309, 14770310 and 1 more]; SPR [PMID 1542694, 1735445, 1988962, 2355017, 3298976, 4074362 and 3 more]; SUCLA2 [PMID 1542694, 8076640, 9765290, 9765291, 10727444, 11477096 and 8 more]; SUCLG1 [PMID 1542694, 8076640, 9765290, 9765291, 10727444, 11477096 and 9 more]; SUCLG2 [PMID 1542694, 8076640, 9765290, 9765291, 10727444, 11477096 and 8 more]; TAT [PMID 1542694, 1973834]; TMEM91 [PMID 3298976, 4074362]; TUBA8 [PMID 1542694, 8188708, 11580916].
OGDH catalyses a step that precedes the step catalysed by ABCA1 [PMID 200, 3298976, 4074362, 10574970, 14770309, 14770310 and 1 more]; ACE2 [PMID 3298976, 4074362, 10969042, 11384769, 11815627]; ALAS1 [PMID 1542694, 1939222, 2263504, 8076640, 16121195, 30929736 and 1 more]; ALAS2 [PMID 1542694, 1939222, 2263504, 8076640, 16121195, 30929736 and 1 more]; BCKDHB [PMID 3298976, 4074362]; DBI [PMID 8001684, 11859412, 16908521, 20511713]; ENTPD1 [PMID 1542694, 3081514, 7592562]; ENTPD3 [PMID 1542694, 3081514, 7592562]; ENTPD8 [PMID 1542694, 3081514, 7592562]; GCAT [PMID 1542694, 2263504]; GCDH; GOT1 [PMID 3298976, 4074362]; MMUT [PMID 1542694, 8990001]; OXCT1 [PMID 1542694, 8076640, 8751852, 10964512, 11756565, 30929736 and 1 more]; OXCT2 [PMID 1542694, 8076640, 8751852, 10964512, 11756565, 30929736 and 1 more]; PAH [PMID 3298976, 4074362, 9450897, 10727395]; PAICS [PMID 4084560]; PDHA1 [PMID 3298976, 4074362, 7317032]; PDHA2 [PMID 3298976, 4074362, 7317032]; PDHB [PMID 3298976, 4074362, 7317032]; QDPR [PMID 3298976, 4074362, 10727395]; SCD [PMID 1542694, 8076640, 9620315]; SCD5 [PMID 1542694, 8076640, 9620315]; SLC16A10 [PMID 3298976, 4074362, 11827462, 14624363, 15659399]; SLC3A2 [PMID 200, 3298976, 4074362, 10574970, 14770309, 14770310 and 1 more].
OGDH catalyses a step that precedes the step catalysed by SLC43A2 [PMID 3298976, 4074362, 11827462, 14624363, 15659399]; SLC7A5 [PMID 3298976, 4074362, 14770309, 14770310]; SLC7A6 [PMID 3298976, 4074362, 14770309, 14770310]; SLC7A8 [PMID 200, 3298976, 4074362, 10574970, 14770309, 14770310 and 1 more]; SUCLA2 [PMID 1542694, 8076640, 9765290, 9765291, 10727444, 11477096 and 7 more]; SUCLG1 [PMID 1542694, 8076640, 9765290, 9765291, 10727444, 11477096 and 8 more]; SUCLG2 [PMID 1542694, 8076640, 9765290, 9765291, 10727444, 11477096 and 7 more]; TMEM91 [PMID 3298976, 4074362]; TPH1 [PMID 3298976, 4074362, 10727395, 12379098]; TPH2 [PMID 3298976, 4074362, 10727395, 12379098]; TYR [PMID 3298976, 4074362, 5294951].
OGDH controls consumption of 2-formamido-N(1)-(5-O-phosphonato-D-ribosyl)acetamidine [PMID 4084560]; 2-oxoadipate(2-); 2-oxoglutarate(2-) [PMID 1542694, 11477096, 24495017, 25210035, 28435050, 35272141]; 5,6,7,8-tetrahydrobiopterin [PMID 3298976, 4074362]; 5-amino-1-(5-phosphonato-D-ribosyl)imidazol-3-ium [PMID 4084560]; 6,7-dihydrobiopterin [PMID 3298976, 4074362]; L-phenylalanine [PMID 3298976, 4074362]; L-tyrosine [PMID 3298976, 4074362]; coenzyme A(4-) [PMID 1542694, 8076640, 11477096, 30929736, 33684457]; dTDP(3-) [PMID 1320895, 6097526, 6297538]; dTTP(4-) [PMID 1320895, 6097526, 6297538].
OGDH controls production of 2-formamido-N(1)-(5-O-phosphonato-D-ribosyl)acetamidine [PMID 4084560]; 5,6,7,8-tetrahydrobiopterin [PMID 3298976, 4074362]; 5-amino-1-(5-phosphonato-D-ribosyl)imidazol-3-ium [PMID 4084560]; 6,7-dihydrobiopterin [PMID 3298976, 4074362]; L-phenylalanine [PMID 3298976, 4074362]; L-tyrosine [PMID 3298976, 4074362]; dTDP(3-) [PMID 1320895, 6097526, 6297538]; dTTP(4-) [PMID 1320895, 6097526, 6297538]; glutaryl-CoA(5-); succinyl-CoA(5-) [PMID 1542694, 8076640, 11477096, 30929736, 33684457].
OGDH is in a complex with DLD [PMID 29211711]; DLST [PMID 29211711]; PDHX.